# C1b-C1x:C2c+*-*+C1y:C1b-C1x; C1z-C1z:O2x+*-*+C1y:C1a+C1b+C1y-C1a+C1b+C1y; C2b-C1y:*-C1x:C1b+C2c-C1x+C1z; C2b-C1y:*-C1z:C1b+C2c-C1x+C1z; C2c-C1z:*-C1z:C1a+C1b+C2b-C1a+C1x+C1y; C2c-C1z:C1b+*+*-*+C1z+C8y:C1a+C2b-C1a+C1y; C8x-C8y:*-C1z:C8y+N4x-C8y+N4x; O2x-O1a:C1z-*:C1y-C1y
KEGG reaction class RC03135 (atom-type changes at the reaction centre, the different atoms and the matched atoms)

Substrate-product pairs
  10,11-Epoxy-3-geranylgeranylindole / Emindole SB

Reactions
  10,11-Epoxy-3-geranylgeranylindole <=> Emindole SB (R10352)

Pathways
  Indole diterpene alkaloid biosynthesis (rn00403)
  Metabolic pathways (rn01100)
  Biosynthesis of secondary metabolites (rn01110)

Orthologs
  paspaline synthase (K18387)
